Reaction: S-Methyl-L-methionine (MNXM726752) [side 1] = S-Methyl-L-methionine (MNXM726752) [side 2]
Mass and charge balanced. Transport between compartments.
Compounds:
- S-Methyl-L-methionine (MNXM726752; biggM:mmet), C6H14NO2S, charge 0, SMILES C[S](C)CCC([NH3+])C(=O)[O-]

The same reaction in each source database:
- BiGG: S-Methyl-L-methionine [model boundary] = S-Methyl-L-methionine [extracellular]
- BiGG: S-Methyl-L-methionine [periplasm] = S-Methyl-L-methionine [extracellular]

Names: S-Methyl-L-methionine exchange; S-methyl-L-methionine transport via diffusion (extracellular to periplasm)

Source identifiers: BiGG EX_mmet_e, BiGG MMETtex
MetaNetX MNXR145648
